One subsystem of Sco-GEM, a genome-scale metabolic model of Streptomyces coelicolor A3(2): 2 reactions and 2 genes.
The model file names no subsystems; reactions are grouped by the subsystem or pathway that their identifiers have in BiGG, VMH, KEGG or MetaCyc, so a group may be only a fragment of its pathway.

1. 3-oxocholest-4-en-26-oyl-CoA dehydrogenase
   (25S)-3-oxocholest-4-en-26-oyl-CoA + Hydrogen-acceptor => 3-oxocholest-4,24-dien-26-oyl-CoA + Hydrogen-donor  (cytoplasm)
   Genes: G_SCO1197 [SCO1197]

2. 3-oxochol-4-en-24-oyl-CoA dehydrogenase
   3-oxochol-4-en-24-oyl-CoA + Hydrogen-acceptor => 3-oxochol-4,22-dien-24-oyl-CoA + Hydrogen-donor  (cytoplasm)
   Genes: G_SCO1198 [SCO1198]

Subsystem: superpathway of cholesterol degradation I (cholesterol oxidase)